Candidate Homo sapiens genes, from OCR of the figure and alias matching: VEGFA, SREBF1, SPTSSB, SERINC2, WNT4, S1PR3, WNT5A, ACSL3, RGS2, PTGDS, ACSM1, PNPLA3, CD40, PHKA1, CXCL12, CXCL10, PGF, OPRL1, CYP7B1, NR1H3, NGFR, DAB2, MOG, ELOVL2, KLF5, GAD2, KDR, GGT1, GREM2, GRM5, APP, IGFBP2

Caption: Ingenuity pathway analysis tool (IPA, Qiagen) was used to analyse dataset and explore the diseases and biological processes which are predicted to be increasing or decreasing based on the pattern of differentially expressed genes in the dataset. From this analysis we extrapolated the scheme in the Figure that includes the genes related to lipid synthesis differentially expressed in our dataset (p-value = 9.67 × 10−4). The full names of these genes, together with the relative fold change (log2 ratio) are reported in . In red, upregulated genes; in green, downregulated genes.
Paper: Rewiring of Glucose and Lipid Metabolism Induced by G Protein-Coupled Receptor 17 Silencing Enables the Transition of Oligodendrocyte Progenitors to Myelinating Cells. Davide Marangon, et al. Cells. 2022 Aug;11(15):2369. PMC9368002, F1
Pathway figure: Rewiring of Glucose and Lipid Metabolism Induced by G Protein-Coupled Receptor 17 Silencing Enables the Transition of Oligodendrocyte Progenitors to Myelinating Cells
